MNXR200105: reaction in the MetaNetX namespace

Reaction: N-(1-deoxy-D-fructos-1-yl)-L-aspartate (MNXM1559892) + ATP (MNXM3) = N-(1-deoxy-6-phospho-D-fructos-1-yl)-L-aspartate (MNXM1559893) + H(+) (MNXM1) + ADP (MNXM40333)
Mass and charge balanced.
EC numbers: 2.7.1

The same reaction in each source database:
- MetaCyc RXN-23526: ATP + N-(1-deoxy-D-fructos-1-yl)-L-aspartate => ADP + N-(1-deoxy-6-phospho-D-fructos-1-yl)-L-aspartate + H+
